Reaction: NADH (MNXM10) + (1R,4R)-bornane-2,5-dione (MNXM1363755) + H(+) (MNXM1) = (1R,4R,5R)-5-hydroxycamphor (MNXM1369750) + NAD(+) (MNXM8)
Mass and charge balanced.

The same reaction in each source database:
- KEGG: (+)-exo-5-Hydroxycamphor + NAD+ <=> (+)-Bornane-2,5-dione + NADH + H+
- MetaCyc: (1R,4R,5R)-5-hydroxycamphor + NAD+ => H+ + (1R,4R)-bornane-2,5-dione + NADH
- Rhea: (1R,4R,5R)-5-hydroxycamphor + NAD(+) = (1R,4R)-bornane-2,5-dione + NADH + H(+)
- ModelSEED: NAD + (+)-exo-5-Hydroxycamphor = NADH + H+ + 2,5-Diketocamphane

Names: 5-exo-hydroxycamphor:NAD+ oxidoreductase; 5-exo-hydroxycamphor dehydrogenase; R542-RXN.c; R542-RXN.d; R542-RXN.e; R542-RXN.m; R542-RXN.n; alcohol dehydrogenase
EC numbers: 1.1.1.-; 1.1.1.1 (alcohol dehydrogenase); 1.1.1.327 (5-exo-hydroxycamphor dehydrogenase)
Source identifiers: KEGG R10021, MetaCyc R542-RXN, Rhea 32879, ModelSEED rxn20738, ModelSEED rxn28139, ModelSEED rxn38281, ModelSEED rxn38282, ModelSEED rxn38283
MetaNetX MNXR189229
